Reaction: ATP + Rab1b-GppNHp <-> Diphosphate + O(4)-(5'-Adenylyl)-Rab1b-GppNHp (SABIO-RK)

Legionella pneumophila: enzyme, drrA (Q5ZSQ3), RAB1B (Q9H0U4). Source: Reversible phosphocholination of Rab proteins by Legionella pneumophila effector proteins (PMID 22307087).
  ATP + Rab1b-GppNHp => O(4)-(5'-Adenylyl)-Rab1b-GppNHp + Diphosphate